benzoate degradation II (aerobic and anaerobic)

Source: MetaCyc pathway diagram

Processes:
1. coenzyme A + ATP + benzoate => AMP + benzoyl-CoA + diphosphate
   catalysed by: 3-hydroxybenzoate-CoA ligase / benzoate-CoA ligase; benzoate-CoA ligase; benzoate-CoA ligase (anaerobic); HbaA; BadA (needs or is activated by Mg2+) (inhibited by benzoyl-CoA); benzoate-CoA ligase (aerobic)

Identifier: PWY-283
